MNXR145724: R05665

Reaction: NADH + 2 H(+) + 3-methylbenzoate + O2 = 1,6-Dihydroxy-5-methylcyclohexa-2,4-dienecarboxylate + NAD(+)
Mass and charge balanced.
EC numbers: 1.14.12.-

The same reaction in each source database:
- KEGG R05665: m-Methylbenzoate + NADH + Oxygen + H+ <=> 1,6-Dihydroxy-5-methylcyclohexa-2,4-dienecarboxylate + NAD+
- ModelSEED rxn03936 (R05665): NADH + O2 + H+ + m-toluate = NAD + 1,2-Dihydroxy-3-methylcyclohexa-3,5-dienecarboxylate
